B-D-Gal-14-B-D-NAcGln-Glglycopeptides (cpd22406) in ModelSEED biochemistry

formula C28H47N2O21R, charge 0; SMILES *O[C@H]1O[C@H](CO[C@@H]2O[C@H](CO)[C@@H](O[C@@H]3O[C@H](CO)[C@H](O)[C@H](O)[C@H]3O)[C@H](O)[C@H]2NC(C)=O)[C@H](O)[C@H](O[C@@H]2O[C@H](CO)[C@H](O)[C@H](O)[C@H]2O)[C@H]1NC(C)=O

Synonyms: beta-D-galactosyl-(1->3)-[beta-D-galactosyl-(1->4)-N-acetyl-beta-D-glucosaminyl-(1->6)]-N-acetyl-alpha-D-galactosaminyl-R

MetaCyc B-D-Gal-14-B-D-NAcGln-Glglycopeptides

Formed in:
- UDP-galactose + CPD-8595 <=> UDP + H+ + B-D-Gal-14-B-D-NAcGln-Glglycopeptides (rxn17594, EC 2.4.1.38)
Consumed in:
- UDP-N-acetylglucosamine + B-D-Gal-14-B-D-NAcGln-Glglycopeptides <=> UDP + H+ + N-ACETYL-BETA-D-GLUCOSAMINYL-13-ETCETERA (rxn17529, EC 2.4.1.149)
- UDP-N-acetylglucosamine + B-D-Gal-14-B-D-NAcGln-Glglycopeptides <=> UDP + H+ + N-ACETYL-BETA-D-GLUCOSAMINYL-16-ETCETERA (rxn17530, EC 2.4.1.150)
- UDP-galactose + B-D-Gal-14-B-D-NAcGln-Glglycopeptides <=> UDP + H+ + ALPHA-D-GALACTOSYL-ETCETERA-GLUCOSAMINYL (rxn17531, EC 2.4.1.87)
- CMP-N-acetylneuraminate + B-D-Gal-14-B-D-NAcGln-Glglycopeptides <=> CMP + alpha-N-Acetylneuraminyl-2,3-beta-D-galactosyl-1,4-N-acetyl-D- glucosaminyl-glycoprotein (rxn17635, EC 2.4.99.6)
- B-D-Gal-14-B-D-NAcGln-Glglycopeptides + GUANOSINE_DIPHOSPHATE_FUCOSE <=> GDP + H+ + CPD-8594 (rxn19749, EC 2.4.1.152)